MNXR195784: S-adenosyl-L-methionine:(S)-coclaurine-N-methyltransferase

Reaction: S-adenosyl-L-homocysteine + H(+) + (S)-N-methylcoclaurine = S-adenosyl-L-methionine + (S)-coclaurine
Mass and charge balanced.
EC numbers: 2.1.1.115 ((RS)-1-benzyl-1,2,3,4-tetrahydroisoquinoline N-methyltransferase); 2.1.1.140 ((S)-coclaurine-N-methyltransferase)

The same reaction in each source database:
- KEGG R04692 (S-adenosyl-L-methionine:(S)-coclaurine-N-methyltransferase): S-Adenosyl-L-methionine + (S)-Coclaurine <=> S-Adenosyl-L-homocysteine + (S)-N-Methylcoclaurine + H+
- MetaCyc 2.1.1.140-RXN: S-adenosyl-L-methionine + (S)-coclaurine => H+ + (S)-N-methylcoclaurine + S-adenosyl-L-homocysteine
- Rhea 17409: (S)-coclaurine + S-adenosyl-L-methionine = (S)-N-methylcoclaurine + S-adenosyl-L-homocysteine + H(+)
- ModelSEED rxn03208 (S-adenosyl-L-methionine:(S)-coclaurine-N-methyltransferase; R04692): S-Adenosyl-L-methionine + (S)-Coclaurine = S-Adenosyl-homocysteine + H+ + (S)-N-Methylcoclaurine
